Reaction: H2O + Ampicillin <-> 6-Aminopenicillanate + D-Phenylglycine (SABIO-RK)
MetaNetX Reaction: MNXR129390

Escherichia coli: penicillin amidase (EC 3.5.1.11), pac (P06875). Source: The role of hydrophobic active-site residues in substrate specificity and acyl transfer activity of penicillin acylase (PMID 11985586).
  H2O + Ampicillin => D-Phenylglycine + 6-Aminopenicillanate; recombinant; pH 7, 30 °C; Km(Ampicillin) 0.0025 M, kcat/Km(Ampicillin) 1.2e+04 M^-1 s^-1, kcat 30 s^-1
  Ampicillin + H2O => D-Phenylglycine + 6-Aminopenicillanate